Organism: Homo sapiens
Source: TRRUST v2
Content: regulatory links found by sentence-based text mining and checked by hand

Repressed targets (3):
- ACTA2 (actin alpha 2, smooth muscle): PMID 18239137
- GATA4 (GATA binding protein 4): PMID 16199874
- GATA6 (GATA binding protein 6): PMID 16199874

Transcription factor: HEY2 (hes related family bHLH transcription factor with YRPW motif 2)
